Organism: Homo sapiens

Regulation collected from pathway and interaction resources:
Signalling regulators without a cited paper, each activates [this gene product]: ACVR1B, BMPR2, CAMK2G, CSNK1D, CSNK2A2, DYRK1B, DYRK3, DYRK4, FGFR4, MAP3K7, MAP3K8, MAPKAPK5, MKNK1, MYO3A, NEK8, PLK1, PRKAA2, PRKCB, PTK6, RPS6KA5, SRPK2, STK17A, STK36, STK4, TGFBR2, TNK2, TRIB3 [Wang]
hsa-miR-1-3p targets the mRNA of [this gene product] [miRecords; PMID 15685193]
hsa-miR-374b-5p targets the mRNA of [this gene product] [miRTarBase; PMID 34160076]
Binding partners, no direction known: ABL1 [DOMINO, SPIKE; PMID 17474147]

Intercellular roles and location: intracellular, receptor

Target: UHMK1
Identifier: Q8TAS1
Protein name: Serine/threonine-protein kinase Kist